# forkhead box protein B
KEGG ortholog K09395
Symbol: FOXB

Functional classification:
KEGG Orthology (KO) > Brite Hierarchies > Protein families: genetic information processing > Transcription factors
Transcription factors > Eukaryotic type > Helix-turn-helix > Fork head/winged helix other regulators

Genes in model organisms:
Homo sapiens (human): FOXB1, FOXB2
Mus musculus (house mouse): Foxb2, Foxb1
Rattus norvegicus (rat): Foxb1, Foxb2
Danio rerio (zebrafish): foxb1a, foxb2, foxb1b

References:
Kaestner KH et al. Expression of the winged helix genes fkh-4 and fkh-5 defines domains in the central nervous system. Mech Dev 55:221-30 (1996) PMID:8861101
